Pathway: isopentenyl diphosphate biosynthesis via DXP pathway
Organism: Vibrio cholerae serotype O1 (strain ATCC 39315 / El Tor Inaba N16961)

Class: Isoprenoid biosynthesis

Sub-pathway: isopentenyl diphosphate from 1-deoxy-D-xylulose 5-phosphate
Step 1 of 6: 1-deoxy-D-xylulose 5-phosphate reductoisomerase, gene dxr (VC_2254), UniProt Q9KPV8, EC 1.1.1.267
  1-deoxy-D-xylulose 5-phosphate + NADPH + H(+) => 2-C-methyl-D-erythritol 4-phosphate + NADP(+) [RHEA:13717]
  Cofactors: Mg(2+), Mn(2+)
  Evidence for the pathway: by sequence model
Step 2 of 6: 2-C-methyl-D-erythritol 4-phosphate cytidylyltransferase, gene ispD (VC_0528), UniProt Q9KUJ2, EC 2.7.7.60
  2-C-methyl-D-erythritol 4-phosphate + CTP + H(+) = 4-CDP-2-C-methyl-D-erythritol + diphosphate [RHEA:13429]
  Function: Catalyzes the formation of 4-diphosphocytidyl-2-C-methyl-D-erythritol from CTP and 2-C-methyl-D-erythritol 4-phosphate (MEP).
  Evidence for the pathway: by sequence model
Step 3 of 6: 4-diphosphocytidyl-2-C-methyl-D-erythritol kinase, gene ispE (VC_2182), UniProt Q9KQ23, EC 2.7.1.148
  4-CDP-2-C-methyl-D-erythritol + ATP = 4-CDP-2-C-methyl-D-erythritol 2-phosphate + ADP + H(+) [RHEA:18437]
  Function: Catalyzes the phosphorylation of the position 2 hydroxy group of 4-diphosphocytidyl-2C-methyl-D-erythritol.
  Evidence for the pathway: by sequence model
Step 4 of 6: 2-C-methyl-D-erythritol 2,4-cyclodiphosphate synthase, gene ispF (VC_0529), UniProt Q9KUJ1, EC 4.6.1.12
  4-CDP-2-C-methyl-D-erythritol 2-phosphate = 2-C-methyl-D-erythritol 2,4-cyclic diphosphate + CMP [RHEA:23864]
  Cofactors: a divalent metal cation
  Evidence for the pathway: by sequence model
Step 5 of 6: 4-hydroxy-3-methylbut-2-en-1-yl diphosphate synthase (flavodoxin), gene ispG (VC_0759), UniProt Q9KTX1, EC 1.17.7.3
  (2E)-4-hydroxy-3-methylbut-2-enyl diphosphate + oxidized [flavodoxin] + H2O + 2 H(+) = 2-C-methyl-D-erythritol 2,4-cyclic diphosphate + reduced [flavodoxin] [RHEA:43604]
  Cofactors: [4Fe-4S] cluster
  Evidence for the pathway: by sequence model
Step 6 of 6: 4-hydroxy-3-methylbut-2-enyl diphosphate reductase, gene ispH (VC_0685), UniProt Q9KU44, EC 1.17.7.4
  isopentenyl diphosphate + 2 oxidized [2Fe-2S]-[ferredoxin] + H2O = (2E)-4-hydroxy-3-methylbut-2-enyl diphosphate + 2 reduced [2Fe-2S]-[ferredoxin] + 2 H(+) [RHEA:24488]
  dimethylallyl diphosphate + 2 oxidized [2Fe-2S]-[ferredoxin] + H2O = (2E)-4-hydroxy-3-methylbut-2-enyl diphosphate + 2 reduced [2Fe-2S]-[ferredoxin] + 2 H(+) [RHEA:24825]
  Cofactors: [4Fe-4S] cluster
  Evidence for the pathway: by sequence model
